Automatic matches of the figure's words to Homo sapiens gene names (unchecked): NLRP3, TAB2, TAB3, KY, MYD88

Caption: Mechanisms of NLRP3 inflammasome activation. Canonical NLRP3 inflammasome activation requires two signals: a priming signal and an activation signal. The priming signal is triggered by endogenous cytokines or microbial molecules and causes the upregulation of NLRP3 and pro-IL-1β through the activation of the transcription factor NF-κB signaling pathway. The activation signal is triggered by various stimuli, such as pore-forming toxins, particular matter, and viral RNA, which can induce K+ efflux, Cl− efflux, mitochondrial dysfunction (ROS release), and lysosomal disruption (cathepsins). These events promote NLRP3 oligomerization to recruit ASC and pro-caspase-1 and form the activated NLRP3 inflammasome. Activated caspase-1 cleaves gasdermin D to release the N-terminal domain and induce pyroptosis. Meanwhile, caspase-1 cleaves pro-IL-1β to IL-1β and is released to the extracellular matrix. Non-canonical NLRP3 inflammasome activation is induced by cytosolic LPS released from gram-negative bacteria. LPS is delivered into the cytosol and activates caspase-11, whose activated state can trigger the pannexin-1 channel to induce K+ efflux and ATP release. Subsequently, the NLRP3 inflammasome is activated, and mature IL-1β is released. Activated caspase-11 also induces pyroptosis via cleavage of gasdermin D and formation of pores on the cell membrane. Alternative NLRP3 inflammasome activation occurs when human monocytes are exposed to LPS, which requires RIPK1, FADD, and caspase 8 to activate the NLRP3 inflammasome rather than K+ efflux. ASC speck formation and pyroptosis are also absent in this pathway.
Paper: Pyroptosis: A New Insight Into Eye Disease Therapy. Yun Zhang, et al. Front Pharmacol. 2021;12:797110. PMC8678479, F2
Pathway figure: Pyroptosis: A New Insight Into Eye Disease Therapy
